# EGFR signaling pathway
Organism: Homo sapiens
Source: CPAD, pathway

Members (7):
CDH13, EGR1, KLF10, P2RX7, RHBDD1, SPINK1, TGFA